EC 1.1.1.8: glycerol-3-phosphate dehydrogenase (NAD+) (BRENDA) (part 2 of 8)

Reaction and mechanism:
- sn-glycerol 3-phosphate + acceptor = glycerone phosphate + reduced acceptor (ordered bi-bi mechanism); Jaculus orientalis [Berrada 2002]
- sn-glycerol 3-phosphate + NAD+ = glycerone phosphate + NADH + H+ (equilibrium random-bi-bi reaction mechanism); Chlamydomonas reinhardtii, Saccharomyces cerevisiae [Kloeck 1989, Cai 1996]
- sn-glycerol 3-phosphate + NAD+ = glycerone phosphate + NADH + H+ (one active site per enzyme molecule); Homo sapiens, Rattus norvegicus, Oryctolagus cuniculus [Baranowski 1963]
- sn-glycerol 3-phosphate + NAD+ = glycerone phosphate + NADH + H+ (ordered bi-bi mechanism); Jaculus orientalis [Berrada 2002]
- sn-glycerol 3-phosphate + NAD+ = glycerone phosphate + NADH + H+ (ordered ternary-complex mechanism, NADH binds first); Debaryomyces hansenii [Nilsson 1990]

Natural substrates and products:
- a decrease in temperature alone is sufficient to activate glycerol production and an increase in GPDH activity plays a critical role in the early stages of this process; Osmerus mordax [Driedzic 2006]
- high NaCl tolerance seems to be determined by a combination of enhanced glycerol production, due to an increased expression of DhGPD1 (glycerol 3-phosphate dehydrogenase) and DhGPP2 (glycerol 3-phosphatase); Debaryomyces hansenii [Gori 2005]
- high NaCl tolerance seems to be determined by a combination of enhanced glycerol production, due to an increased expression of GPD1 (glycerol 3-phosphate dehydrogenase) and GPP2 (glycerol 3-phosphatase); Saccharomyces cerevisiae [Gori 2005]
- increased glycerol-3-phosphate levels are associated with enhanced resistance to Colletotrichum higginsianum. Overexpression of the host GLY1 gene, which encodes a G3P dehydrogenase, confers enhanced resistance to the hemibiotrophic fungus Colletotrichum higginsianum; Arabidopsis thaliana [Chanda 2008]
- involved in cellular acidosis, oxidoresistance, apoptosis by both acidosis and cell-cell contact inhibition, cell growth, and the generation of recombinant proteins; Homo sapiens [Jeong 2006]
- relative to euthermic liver G3PDH, hibernator liver G3PDH has a decreased affinity for its substrate, glycerol-3-phosphate (G3P) at 37°C and 22°C, while at 5°C, there is a significant increase in affinity for G3P in the hibernating form of the enzyme, relative to the euthermic form; Urocitellus richardsonii [Ruberto 2016]
- dihydroxyacetone phosphate + NADH + H+ -> NAD+ + sn-glycerol 3-phosphate; Zea mays [Zhao 2018]
- dihydroxyacetone phosphate + NADH + H+ -> sn-glycerol 3-phosphate + NAD+; Drosophila melanogaster [Carmon 2010]
- dihydroxyacetone phosphate + NADH + H+ <=> sn-glycerol 1-phosphate + NAD+; Arabidopsis thaliana [Singh 2016]
- dihydroxyacetone phosphate + NADH + H+ <=> sn-glycerol 3-phosphate + NAD+; Dunaliella salina, Dunaliella salina 435 [Cai 2013]
- dihydroxyacetone phosphate + NADH -> glycerol-3-phosphate + NAD+; Saccharomyces cerevisiae, Trypanosoma brucei, Leishmania major, Osmerus mordax [Cambon 2006, Guerra 2006, Liebscher 2006]
- glycerone phosphate + NADH + H+ -> sn-glycerol 3-phosphate + NAD+; Homo sapiens [Reyes 2016a]
- glycerone phosphate + NADH + H+ <=> sn-glycerol 3-phosphate + NAD+; Arabidopsis thaliana [Singh 2016]
- sn-glycerol 3-phosphate + NAD+ -> dihydroxyacetone phosphate + NADH + H+; Trypanosoma brucei, Oryctolagus cuniculus, Aspergillus nidulans, Leishmania mexicana, Saccharomyces cerevisiae, Saccharomyces cerevisiae YSH 11-6B, Homo sapiens [Misset 1986, Bentley 1974, Fillinger 2001, Suresh 2000, Marche 2000, Praphakar 1998, Kohl 1996, Cai 1996, Koekemoer 1995]
- sn-glycerol 3-phosphate + NAD+ -> dihydroxyacetone phosphate + NADH + H+ (equilibrium far to the side of alpha-glycerophosphate at neutral pH); Homo sapiens, Rattus norvegicus, Oryctolagus cuniculus [Baranowski 1963]
- sn-glycerol 3-phosphate + NAD+ -> dihydroxyacetone phosphate + NADH + H+ (mGPDH is involved in maintaining a high rate of glycolysis and is an important site of electron leakage leading to production of reactive oxygen species in prostate cancer cells); Homo sapiens [Chowdhury 2005]
- sn-glycerol 3-phosphate + NAD+ -> glycerone phosphate + NADH + H+; Wickerhamiella versatilis, Wickerhamiella versatilis SN-18, Bacillus subtilis, Mortierella alpina, Mortierella alpina ATCC 32222, Saccharomyces cerevisiae, Saccharomyces cerevisiae IME076 [Mizushima 2016, Lakshmanan 2015, Yang 2017, Guadalupe-Medina 2014]
- sn-glycerol 3-phosphate + NAD+ <=> dihydroxyacetone phosphate + NADH + H+; Oryctolagus cuniculus, Apis mellifera, Coturnix japonica, Rattus norvegicus, Rattus norvegicus Sprague-Dawley, Bombus sp., Gallus gallus, Drosophila melanogaster, Ceratitis capitata, Ceratitis capitata Wiedemann, Drosophila virilis, Homo sapiens, Spinacia oleracea, Debaryomyces hansenii [Brosemer 1969, Yamada 1972, Bentley 1973, McGinnis 1974, Fink 1975, White 1975, Collier 1976, Fernandez-Sousa 1977, McLoughlin 1978, Kornbluth 1979, Niesel 1980, Narise 1980, Niesel 1982, Zolnierowicz 1986, Gee 1988, Nilsson 1990]
- sn-glycerol 3-phosphate + NAD+ <=> dihydroxyacetone phosphate + NADH + H+ (favoured reaction of heart isozyme II6.1); Oryctolagus cuniculus [Ostro 1977]
- sn-glycerol 3-phosphate + NAD+ <=> dihydroxyacetone phosphate + NADH + H+ (oxidation at 25% the rate of dihydroxyacetone phosphate reduction at optimal pH); Spinacia oleracea, Chlamydomonas reinhardtii [Santora 1979, Kloeck 1989]
- sn-glycerol 3-phosphate + NAD+ <=> dihydroxyacetone phosphate + NADH + H+ (oxidation at 3% the reaction rate of dihydroxyacetone phosphate reduction at pH 7.0); Saccharomyces cerevisiae, Saccharomyces cerevisiae H44-3D [Albertyn 1992]
- sn-glycerol 3-phosphate + NAD+ <=> dihydroxyacetone phosphate + NADH + H+ (reverse reaction favoured direction); Saccharomyces cerevisiae [Merkel 1982]
- sn-glycerol 3-phosphate + NAD+ <=> glycerone phosphate + NADH + H+; Sus scrofa, Sus scrofa Duroc x Yorkshire x Landrace, Saccharomyces cerevisiae, Chlamydomonas reinhardtii, Chlamydomonas reinhardtii CC-125, Cynomys ludovicianus, Dunaliella salina, Dunaliella salina 435, Wickerhamiella versatilis, Wickerhamiella versatilis SN-18, Homo sapiens, Urocitellus richardsonii, Arabidopsis thaliana, Saccharomyces kudriavzevii, Oryctolagus cuniculus [Gao 2011, Alarcon 2012, Herrera-Valencia 2012, de la Roche 2012, Chen 2011, Mizushima 2016, Reyes 2016a, Ruberto 2016, Singh 2016, Cai 2013, Oliveira 2014, Orr 2014]

Substrates and products:
- DL-glyceraldehyde, phosphohydroxypyruvate; Spinacia oleracea [Santora 1979]
- fructose-6-phosphate, fructose-1,6-bisphosphate; Spinacia oleracea, Chlamydomonas reinhardtii, Chlamydomonas reinhardtii 11/32-90 [Santora 1979, Kloeck 1989]
- glucose-6-phosphate, acetaldehyde, oxaloacetate; Chlamydomonas reinhardtii, Chlamydomonas reinhardtii 11/32-90 [Kloeck 1989]
- glyceraldehyde-3-phosphate; Oryctolagus cuniculus, Spinacia oleracea, Chlamydomonas reinhardtii, Chlamydomonas reinhardtii 11/32-90, Debaryomyces hansenii [Bentley 1973, Santora 1979, Kloeck 1989, Nilsson 1990]
- glycerol; Saccharomyces cerevisiae, Saccharomyces cerevisiae H44-3D, Spinacia oleracea [Albertyn 1992, Santora 1979]
- no activity with NADP+; Wickerhamiella versatilis, Wickerhamiella versatilis SN-18 [Mizushima 2016]
- no substrates: dihydroxyacetone; Saccharomyces cerevisiae, Saccharomyces cerevisiae H44-3D, Spinacia oleracea, Chlamydomonas reinhardtii, Chlamydomonas reinhardtii 11/32-90, Debaryomyces hansenii [Albertyn 1992, Santora 1979, Kloeck 1989, Nilsson 1990]
- dihydroxyacetone phosphate + NADH + H+ -> ?; Homo sapiens [Reyes 2016a]
- dihydroxyacetone phosphate + NADH + H+ -> sn-glycerol 3-phosphate + NAD+; Oryctolagus cuniculus, Chlamydomonas reinhardtii, Saccharomyces cerevisiae, Saccharomyces kudriavzevii, Saccharomyces cerevisiae BY4741, Saccharomyces kudriavzevii IFO1802 [Kao 2010, Casais-Molina 2016, Oliveira 2014]
- dihydroxyacetone phosphate + NADH + H+ <=> sn-glycerol 3-phosphate + NAD+; Homo sapiens [Reyes 2016b, Reyes 2016c]
- dihydroxyacetone phosphate + NADH -> sn-glycerol 3-phosphate + NAD+; Oryctolagus cuniculus [Tsang 2008]
- dihydroxyacetone phosphate + NADH -> sn-glycerol 3-phosphate + NAD+ (an electrophilic catalytic mechanism by the epsilon-NH3+ group of Lys204 is proposed on the basis of the structural analysis); Homo sapiens [Ou 2006]
- glycerol-3-phosphate + NAD+ -> glycerone phosphate + NADH; Saccharomyces cerevisiae [Pahlman 2002]
- glycerol-3-phosphate + NAD+ <=> glycerone phosphate + NADH; Jaculus orientalis [Berrada 2002]
- glycerone phosphate + NADH + H+ -> sn-glycerol 3-phosphate + NAD+; Triatoma infestans [Stroppa 2013, Stroppa 2014]
- glycerone phosphate + NADH + H+ <=> sn-glycerol 3-phosphate + NAD+; Jaculus orientalis, Homo sapiens, Urocitellus richardsonii [Berrada 2002, Reyes 2016a, Ruberto 2016]
- glycerone phosphate + NADH <=> glycerol-3-phosphate + NAD+; Jaculus orientalis [Berrada 2002]
- glycerone phosphate + NADH <=> L-glycerol-3-phosphate + NAD+; Eidolon helvum [Agboola 2003]
- glycerone phosphate + NADH <=> sn-glycerol 3-phosphate + NAD+; Jaculus orientalis [Berrada 2002]
- glycolaldehyde + NADH + H+ -> ?; Homo sapiens [Reyes 2016a]
- glycolaldehyde + NADH + H+ <=> ? + NAD+ (truncated substrate); Homo sapiens [Reyes 2016a]
- glycolaldehyde + NADH + H+ <=> ethane-1,2-diol + NAD+; Homo sapiens [Reyes 2016c]
- glycolaldehyde + NADH -> ?; Oryctolagus cuniculus, Homo sapiens [Tsang 2008, Reyes 2016b]
- L-glycerol-3-phosphate + NAD+ <=> glycerone phosphate + NADH; Eidolon helvum [Agboola 2003]
- sn-glycerol 3-phosphate + NAD+ -> dihydroxyacetone phosphate + NADH + H+; Homo sapiens, Rattus norvegicus, Oryctolagus cuniculus, Triatoma infestans, Starmerella magnoliae, Drosophila melanogaster, Mus musculus, Rattus norvegicus Lou/C, Dunaliella viridis, Dunaliella viridis SHU [Baranowski 1963, Chowdhury 2005, Mercedes Stroppa 2008, Lee 2008, Eanes 2009, Anunciado-Koza 2008, Taleux 2009, He 2009a, He 2009b]
- sn-glycerol 3-phosphate + NAD+ -> dihydroxyacetone phosphate + NADH + H+ (isozymes GPDH1 can utilize both NADH and NADPH as coenzymes but exhibits significantly higher activities when NADH is used as the coenzyme); Dunaliella viridis, Dunaliella viridis SHU [He 2009b]
- sn-glycerol 3-phosphate + NAD+ <=> dihydroxyacetone phosphate + NADH + H+; Saccharomyces cerevisiae, Saccharomyces cerevisiae H44-3D, Oryctolagus cuniculus, Spinacia oleracea, Chlamydomonas reinhardtii, Chlamydomonas reinhardtii 11/32-90, Mus musculus [Albertyn 1992, Ostro 1977, Santora 1979, Merkel 1982, Kloeck 1989, Hagopian 2008]
- sn-glycerol 3-phosphate + NAD+ <=> glycerone phosphate + NADH + H+; Ceratitis capitata, Ceratitis capitata Wiedemann, Jaculus orientalis [Fernandez-Sousa 1977, Berrada 2002]
- sn-glycerol 3-phosphate + NAD+ <=> glycerone phosphate + NADH + H+ (NAD+-linked cGPDH can interconvert DHAP and glycerol 3-phosphate); Oryctolagus cuniculus [Orr 2014]
- sn-glycerol 3-phosphate + NADP+ -> dihydroxyacetone phosphate + NADPH + H+ (isozymes GPDH1 can utilize both NADH and NADPH as coenzymes but exhibits significantly higher activities when NADH is used as the coenzyme); Dunaliella viridis, Dunaliella viridis SHU [He 2009b]
- sn-glycerol 3-phosphate + NADP+ -> dihydroxyacetone phosphate + NADPH + H+ (product: the measured GPDH activity of isozyme GPDH1 with NADH is approximately twice of that observed with NADPH); Dunaliella viridis, Dunaliella viridis SHU [He 2009b]
- sn-glycerol 3-phosphate + NADP+ -> dihydroxyacetone phosphate + NADPH + H+ (product: the measured GPDH activity of isozyme GPDH2 with NADH is approximately twice of that observed with NADPH); Dunaliella viridis, Dunaliella viridis SHU [He 2009b]

Cofactors:
- 3-acetylpyridine-NAD+ 1.5% as effective as NAD+; Apis mellifera [Fink 1975]
- Cagpd1p is a NAD+-dependent GPD, no activity with NADP+; Wickerhamiella versatilis [Mizushima 2016]
- Cagpd2p is a NAD+-dependent GPD, no activity with NADP+; Wickerhamiella versatilis [Mizushima 2016]
- activity with dihydroxyacetone phosphate and NADPH 5% of that with NADH; Chlamydomonas reinhardtii [Kloeck 1989]
- deamino-NAD+ 60.3% as effective as NAD+; Oryctolagus cuniculus [Baranowski 1963]
- deamino-NAD+ 68% as effective as NAD+; Apis mellifera [Fink 1975]
- no activity with NADPH; Saccharomyces cerevisiae, Gallus gallus, Oryctolagus cuniculus, Spinacia oleracea, Debaryomyces hansenii, Homo sapiens [Albertyn 1992, White 1975, Ostro 1977, Santora 1979, Merkel 1982, Nilsson 1990, Koekemoer 1995]
- not NADP+; Oryctolagus cuniculus, Spinacia oleracea [Ostro 1977, Santora 1979]
- NAD+; Trypanosoma brucei, Saccharomyces cerevisiae, Mus musculus, Homo sapiens, Rattus norvegicus, Bos taurus, Oryctolagus cuniculus, Coturnix japonica, Apis mellifera, Bombus sp., Vespula germanica, Gallus gallus, Drosophila melanogaster, Ceratitis capitata, Spinacia oleracea, Drosophila virilis, Chlamydomonas reinhardtii, Debaryomyces hansenii, Eidolon helvum, Jaculus orientalis, Triatoma infestans, Starmerella magnoliae, Sus scrofa, Cynomys ludovicianus, Dunaliella salina, Wickerhamiella versatilis, Bacillus subtilis, Urocitellus richardsonii, Mortierella alpina, Arabidopsis thaliana, Saccharomyces kudriavzevii [Misset 1986, Albertyn 1992, Baranowski 1963, Yamada 1972, Bentley 1973, Warkentin 1973, McGinnis 1974, Bentley 1974, Fink 1975, White 1975, Collier 1976, Ostro 1977, Fernandez-Sousa 1977, McLoughlin 1978, Santora 1979, Kornbluth 1979, Niesel 1980, Narise 1980, Niesel 1982, Merkel 1982, Zolnierowicz 1986, Kloeck 1989, Nilsson 1990, Marche 2000, Kohl 1996]
- NAD+; further papers [Cai 1996, Koekemoer 1995, Agboola 2003, Pahlman 2002, Berrada 2002, Mercedes Stroppa 2008, Hagopian 2008, Lee 2008, Eanes 2009, Anunciado-Koza 2008, Taleux 2009, He 2009a, Gao 2011, Herrera-Valencia 2012, de la Roche 2012, Chen 2011, Mizushima 2016, Lakshmanan 2015, Reyes 2016a, Ruberto 2016, Yang 2017, Reyes 2016b, Singh 2016, Cai 2013, Oliveira 2014]
- NAD+; further papers [Orr 2014]
- NAD+ (dependent on); Saccharomyces cerevisiae, Clonorchis sinensis [Alarcon 2012, Fan 2011]
- NAD+ (sequence contains a N-terminal NAD+-binding domain and a C-terminal NAD+-dependent GPD domain); Zea mays [Zhao 2018]
- NADH; Trypanosoma brucei, Saccharomyces cerevisiae, Mus musculus, Bos taurus, Oryctolagus cuniculus, Rattus norvegicus, Vespula germanica, Gallus gallus, Drosophila melanogaster, Ceratitis capitata, Spinacia oleracea, Drosophila virilis, Homo sapiens, Chlamydomonas reinhardtii, Debaryomyces hansenii, Eidolon helvum, Jaculus orientalis, Sus scrofa, Cynomys ludovicianus, Dunaliella salina, Wickerhamiella versatilis, Triatoma infestans, Urocitellus richardsonii, Arabidopsis thaliana, Saccharomyces kudriavzevii [Misset 1986, Albertyn 1992, Baranowski 1963, Warkentin 1973, McGinnis 1974, Bentley 1974, Fink 1975, White 1975, Collier 1976, Ostro 1977, Fernandez-Sousa 1977, McLoughlin 1978, Santora 1979, Kornbluth 1979, Niesel 1980, Narise 1980, Niesel 1982, Merkel 1982, Zolnierowicz 1986, Gee 1988, Kloeck 1989, Nilsson 1990, Marche 2000, Praphakar 1998, Kohl 1996]
- NADH; further papers [Cai 1996, Koekemoer 1995, Agboola 2003, Pahlman 2002, Berrada 2002, Ou 2006, Carmon 2010, Gao 2011, Herrera-Valencia 2012, de la Roche 2012, Chen 2011, Mizushima 2016, Stroppa 2013, Stroppa 2014, Reyes 2016a, Ruberto 2016, Reyes 2016c, Singh 2016, Cai 2013, Oliveira 2014, Orr 2014]
- NADH (1 mol per mol enzyme); Homo sapiens, Rattus norvegicus, Oryctolagus cuniculus [Baranowski 1963]
- NADH (2 mol per mol enzyme); Oryctolagus cuniculus, Apis mellifera [Brosemer 1969, Bentley 1973, Fink 1975]
- NADH (dependent on); Saccharomyces cerevisiae [Alarcon 2012]
- NADH (isozyme GPDH1 can utilize both NADH and NADPH as coenzymes and exhibits significantly higher GPDH activity when NADH is used as the coenzyme); Dunaliella viridis [He 2009b]
- NADH (isozyme GPDH1 can utilize both NADH and NADPH as coenzymes but exhibit significantly higher activities when NADH is used as the coenzyme); Dunaliella viridis [He 2009b]
- NADH (isozyme GPDH2 can utilize both NADH and NADPH as coenzymes and exhibits significantly higher GPDH activity when NADH is used as the coenzyme); Dunaliella viridis [He 2009b]
- NADH (isozyme GPDH2 can utilize both NADH and NADPH as coenzymes but exhibit significantly higher activities when NADH is used as the coenzyme); Dunaliella viridis [He 2009b]
- NADH (spectrophoto-/fluorimetric monitoring); Oryctolagus cuniculus [Bentley 1973]

References:
[Misset 1986] Misset, O.; Bos, O.J.M.; Opperdoes, F.R. Glycolytic enzymes of Trypanosoma brucei. Simultaneous purification, intraglycosomal concentrations and physical properties (1986), Eur. J. Biochem., 157, 441-453.
[Albertyn 1992] Albertyn, J.; Van Tonder, A.; Prior, B.A. Purification and characterization of glycerol-3-phosphate dehydrogenase of Saccharomyces cerevisiae (1992), FEBS Lett., 308, 130-132.
[Baranowski 1963] Baranowski, T. alpha-Glycerophosphate dehydrogenase (1963), The Enzymes, 2nd Ed. (Boyer, P. D. , Lardy, H. , Myrbäck, K. , eds. ), 7, 85-96.
[Brosemer 1969] Brosemer, R.W.; Kuhn, R.W. Comparative structural properties of honeybee and rabbit alpha-glycerophosphate dehydrogenases (1969), Biochemistry, 8, 2095-2105.
[Yamada 1972] Yamada, M. Studies on L-glycerol-3-phosphate dehydrogenases in Japanese quail, Coturnix coturnix japonica. I. Multiple components and some enzymatic properties of nicotinamide adenine dinucleotide-linked L-glycerol-3-phosphate dehydrogenase from liver and testes (1972), J. Biochem., 72, 1081-1086.
[Bentley 1973] Bentley, P.; Dickinson, F.M.; Jones, I.G. Purification and properties of rabbit muscle L-glycerol 3-phosphate dehydrogenase (1973), Biochem. J., 135, 853-859.
[Warkentin 1973] Warkentin, D.L.; Fondy, T.P. Isolation and characterization of cytoplasmic L-glycerol-3-phosphate dehydrogenase from rabbit renal adipose tissue and its comparison with the skeletal muscle enzyme (1973), Eur. J. Biochem., 36, 97-109.
[McGinnis 1974] McGinnis, J.F.; DeVellis, J. Purification and characterization of rat brain glycerol phosphate dehydrogenase (1974), Biochim. Biophys. Acta, 364, 17-27.
[Bentley 1974] Bentley, P.; Dickinson, F.M. A study of the coenzyme-binding characteristics of rabbit muscle L-glycerol 3-phosphate dehydrogenase (1974), Biochem. J., 143, 11-17.
[Fink 1975] Fink, S.C.; Brosemer, R.W. Glycerol-3-phosphate dehydrogenase from the honey bee (1975), Methods Enzymol., 41B, 240-245.
[White 1975] White, H.B. Glycerol phosphate dehydrogenase of chicken breast muscle (1975), Methods Enzymol., 41B, 245-249.
[Collier 1976] Collier, G.E.; Sullivan, D.T.; MacIntyre, R.J. Purification of alpha-glycerophosphate dehydrogenase from Drosophila melanogaster (1976), Biochim. Biophys. Acta, 429, 316-323.
[Ostro 1977] Ostro, M.J.; Fondy, T.P. Isolation and characterization of multiple molecular forms of cytosolic NAD-linked glycerol-3-phosphate dehydrogenase from normal and neoplastic rabbit tissues (1977), J. Biol. Chem., 252, 5575-5583.
[Fernandez-Sousa 1977] Fernandez-Sousa, J.M.; Gavilanes, J.G.; Municio, A.M.; Perez-Aranda, A. L-glycerol-3-phosphate dehydrogenase from the insect Ceratitis capitata. Purfication, physicochemical and enzymic properties (1977), Biochim. Biophys. Acta, 481, 6-24.
[McLoughlin 1978] McLoughlin, D.J.; MacQuarrie, R. Purification and properties of the major isozymic form of cytoplasmic glycerol-3-phosphate dehydrogenase from rabbit liver (1978), Biochim. Biophys. Acta, 527, 204-211.
[Santora 1979] Santora, G.T.; Gee, R.; Tolbert, N.E. Isolation of a sn-glycerol 3-phosphate: NAD oxidoreductase from spinach leaves (1979), Arch. Biochem. Biophys., 196, 403-411.
[Kornbluth 1979] Kornbluth, R.; Tracy, P.S.; Fondy, T.P. Isoenzymic forms of NAD-linked glycerol-3-phosphate dehydrogenase from rabbit brain (1979), Biochim. Biophys. Acta, 568, 273-286.
[Niesel 1980] Niesel, D.W.; Bewley, G.C.; Miller, S.G.; Armstrong, F.B.; Lee, C.Y. Purification and structural analysis of the soluble sn-glycerol-3-phosphate dehydrogenase isozymes in Drosophila melanogaster (1980), J. Biol. Chem., 255, 4073-4080.
[Narise 1980] Narise, S. Purification and biochemical properties of allelic forms of cytoplasmic glycerol-3-phosphate dehydrogenase from Drosophila virilis (1980), Biochim. Biophys. Acta, 615, 289-298.
[Niesel 1982] Niesel, D.W.; Bewley, G.C.; Lee, C.Y.; Armstrong, F.B. sn-Glycerol-3-phospate dehydrogenase (soluble) from Drosophila melanogaster (1982), Methods Enzymol., 89, 296-301.
[Merkel 1982] Merkel, J.R.; Straume, M.; Sajer, S.A.; Hopfer, R.L. Purification and some properties of sn-glycerol-3-phosphate dehydrogenase from Saccharomyces cerevisiae (1982), Anal. Biochem., 122, 180-185.
[Zolnierowicz 1986] Zolnierowicz, S.; Swierczynski, J.; Zelewski, L. Isolation and properties of glycerol-3-phosphate oxidoreductase from human placenta (1986), Eur. J. Biochem., 154, 161-166.
[Gee 1988] Gee, R.W.; Byerrum, R.U.; Gerber, D.W.; Tolbert, N.E. Differential inhibition and activation of two leaf dihydroxyacetone phosphate reductases (1988), Plant Physiol., 87, 379-383.
[Kloeck 1989] Kloeck, G.; Kreuzberg, K. Kinetic properties of a sn-glycerol-3-phosphate dehydrogenase purified from the unicellular alga Chlamydomonas reinhardtii (1989), Biochim. Biophys. Acta, 991, 347-352.
[Nilsson 1990] Nilsson, A.; Adler, L. Purification and characterization of glycerol-3-phosphate dehydrogenase (NAD+) in the salt-tolerant yeast Debaryomyces hansenii (1990), Biochim. Biophys. Acta, 1034, 180-185.
[Fillinger 2001] Fillinger, S.; Ruijter, G.; Tamas, M.J.; Visser, J.; Thevelein, J.M.; d`Enfert, C. Molecular and physiological characterization of the NAD-dependent glycerol 3-phosphate dehydrogenase in the filamentous fungus Aspergillus nidulans (2001), Mol. Microbiol., 39, 145-157.
[Suresh 2000] Suresh, S.; Turley, S.; Opperdoes, F.R.; Michels, P.A.M.; Hol, W.G.J. A potential target enzyme for trypanocidal drugs revealed by the crystal structure of NAD-dependent glycerol-3-phosphate dehydrogenase from Leishmania mexicana (2000), Structure, 8, 541-552.
[Marche 2000] Marche, S.; Michels, P.A.M.; Opperdoes, F.R. Comparative study of Leishmania mexicana and trypanosoma brucei NAD-dependent glycerol-3-phosphate dehydrogenase (2000), Mol. Biochem. Parasitol., 106, 83-91.
[Praphakar 1998] Praphakar, P.; Laboy, J.I.; Wang, J.; Budker, T.; Din, Z.Z.; Chobanian, M.; Fahien, L.A. Effect of NADH-X on cytosolic glycerol-3-phosphate dehydrogenase (1998), Arch. Biochem. Biophys., 360, 195-205.
[Kohl 1996] Kohl, L.; Drmota, T.; Do Thi, C.D.; Callens, M.; Van Beeumen, J.; Opperdoes, F.R.; Michels, P.A.M. Clonig and characterization of the NAD-linked glycerol-3-phosphate dehydrogenase of Trypanosoma brucei brucei and Leishmania mexicana mexicana and expression of the trypanosome enzyme in Escherichia coli (1996), Mol. Biochem. Parasitol., 76, 159-173.
[Cai 1996] Cai, J.; Pietzsch, M.; Theobald, U.; Rizzi, M. Fast purification and kinetic studies of the glycerol-3-phosphate dehydrogenase from the yeast Saccharomyces cerevisiae (1996), Biotechnology, 49, 19-27.
[Koekemoer 1995] Koekemoer, T.C.; Litthauer, D.; Oelofsen, W. Isolation and characterization of adipose tissue glycerol-3-phasphate dehydrogenase (1995), Int. J. Biochem. Cell Biol., 27, 625-632.
[Agboola 2003] Agboola, F.K.; Thomson, A.; Afolayan, A. Isolation and properties of cytoplasmic alpha-glycerol 3-phosphate dehydrogenase from the pectoral muscle of the fruit bat, Eidolon helvum (2003), J. Biochem. Mol. Biol., 36, 159-166.
[Pahlman 2002] Pahlman, I.L.; Larsson, C.; Averet, N.; Bunoust, O.; Boubekeur, S.; Gustafsson, L.; Rigoulet, M. Kinetic regulation of the mitochondrial glycerol-3-phosphate dehydrogenase by the external NADH dehydrogenase in Saccharomyces cerevisiae (2002), J. Biol. Chem., 277, 27991-27995.
[Berrada 2002] Berrada, W.; Naya, A.; Iddar, A.; Bourhim, N. Purification and characterization of cytosolic glycerol-3-phosphate dehydrogenase from skeletal muscle of jerboa (Jaculus orientalis) (2002), Mol. Cell. Biochem., 231, 117-127.
[Chowdhury 2005] Chowdhury, S.K.; Gemin, A.; Singh, G. High activity of mitochondrial glycerophosphate dehydrogenase and glycerophosphate-dependent ROS production in prostate cancer cell lines (2005), Biochem. Biophys. Res. Commun., 333, 1139-1145.
[Driedzic 2006] Driedzic, W.R.; Clow, K.A.; Short, C.E.; Ewart, K.V. Glycerol production in rainbow smelt (Osmerus mordax) may be triggered by low temperature alone and is associated with the activation of glycerol-3-phosphate dehydrogenase and glycerol-3-phosphatase (2006), J. Exp. Biol., 209, 1016-1023.
[Ou 2006] Ou, X.; Ji, C.; Han, X.; Zhao, X.; Li, X.; Mao, Y.; Wong, L.L.; Bartlam, M.; Rao, Z. Crystal structures of human glycerol 3-phosphate dehydrogenase 1 (GPD1) (2006), J. Mol. Biol., 357, 858-869.
[Jeong 2006] Jeong, D.W.; Cho, I.T.; Kim, T.S.; Bae, G.W.; Kim, I.H.; Kim, I.Y. Effects of lactate dehydrogenase suppression and glycerol-3-phosphate dehydrogenase overexpression on cellular metabolism (2006), Mol. Cell. Biochem., 284, 1-8.
[Gori 2005] Gori, K.; Mortensen, H.D.; Arneborg, N.; Jespersen, L. Expression of the GPD1 and GPP2 orthologues and glycerol retention during growth of Debaryomyces hansenii at high NaCl concentrations (2005), Yeast, 22, 1213-1222.
[Cambon 2006] Cambon, B.; Monteil, V.; Remize, F.; Camarasa, C.; Dequin, S. Effects of GPD1 overexpression in Saccharomyces cerevisiae commercial wine yeast strains lacking ALD6 genes (2006), Appl. Environ. Microbiol., 72, 4688-4694.
[Guerra 2006] Guerra, D.G.; Decottignies, A.; Bakker, B.M.; Michels, P.A. The mitochondrial FAD-dependent glycerol-3-phosphate dehydrogenase of Trypanosomatidae and the glycosomal redox balance of insect stages of Trypanosoma brucei and Leishmania spp (2006), Mol. Biochem. Parasitol., 149, 155-169.
[Liebscher 2006] Liebscher, R.S.; Richards, R.C.; Lewis, J.M.; Short, C.E.; Muise, D.M.; Driedzic, W.R.; Ewart, K.V. Seasonal freeze resistance of rainbow smelt (Osmerus mordax) is generated by differential expression of glycerol-3-phosphate dehydrogenase, phosphoenolpyruvate carboxykinase, and antifreeze protein genes (2006), Physiol. Biochem. Zool., 79, 411-423.
[Tsang 2008] Tsang, W.Y.; Amyes, T.L.; Richard, J.P. A substrate in pieces: allosteric activation of glycerol 3-phosphate dehydrogenase (NAD+) by phosphite dianion (2008), Biochemistry, 47, 4575-4582.
[Chanda 2008] Chanda, B.; Venugopal, S.C.; Kulshrestha, S.; Navarre, D.A.; Downie, B.; Vaillancourt, L.; Kachroo, A.; Kachroo, P. Glycerol-3-phosphate levels are associated with basal resistance to the hemibiotrophic fungus Colletotrichum higginsianum in Arabidopsis (2008), Plant Physiol., 147, 2017-2019.
[Mercedes Stroppa 2008] Mercedes Stroppa, M.; Carriazo, C.; Soria, N.; Pereira, R.; Gerez de Burgos, N.M. Differential tissue and flight developmental expression of glycerol-3-phosphate dehydrogenase isozymes in the Chagas disease vector Triatoma infestans (2008), Am. J. Trop. Med. Hyg., 79, 28-35.
[Hagopian 2008] Hagopian, K.; Ramsey, J.J.; Weindruch, R. Enzymes of glycerol and glyceraldehyde metabolism in mouse liver: effects of caloric restriction and age on activities (2008), Biosci. Rep., 28, 107-115.
[Lee 2008] Lee, D.H.; Kim, M.D.; Ryu, Y.W.; Seo, J.H. Cloning and characterization of CmGPD1, the Candida magnoliae homologue of glycerol-3-phosphate dehydrogenase (2008), FEMS Yeast Res., 8, 1324-1333.
[Eanes 2009] Eanes, W.F.; Merritt, T.J.; Flowers, J.M.; Kumagai, S.; Zhu, C.T. Direct evidence that genetic variation in glycerol-3-phosphate and malate dehydrogenase genes (Gpdh and Mdh1) affects adult ethanol tolerance in Drosophila melanogaster (2009), Genetics, 181, 607-614.
[Anunciado-Koza 2008] Anunciado-Koza, R.; Ukropec, J.; Koza, R.A.; Kozak, L.P. Inactivation of UCP1 and the glycerol phosphate cycle synergistically increases energy expenditure to resist diet-induced obesity (2008), J. Biol. Chem., 283, 27688-27697.
[Taleux 2009] Taleux, N.; Guigas, B.; Dubouchaud, H.; Moreno, M.; Weitzel, J.M.; Goglia, F.; Favier, R.; Leverve, X.M. High expression of thyroid hormone receptors and mitochondrial glycerol-3-phosphate dehydrogenase in the liver is linked to enhanced fatty acid oxidation in Lou/C, a rat strain resistant to obesity (2009), J. Biol. Chem., 284, 4308-4316.
[He 2009a] He, M.L.; Wang, Y.; You, J.S.; Mir, P.S.; McAllister, T.A. Effect of a seaweed extract on fatty acid accumulation and glycerol-3-phosphate dehydrogenase activity in 3T3-L1 adipocytes (2009), Lipids, 44, 125-132.
[He 2009b] He, Y.; Meng, X.; Fan, Q.; Sun, X.; Xu, Z.; Song, R. Cloning and characterization of two novel chloroplastic glycerol-3-phosphate dehydrogenases from Dunaliella viridis (2009), Plant Mol. Biol., 71, 193-205.
[Carmon 2010] Carmon, A.; Chien, J.; Sullivan, D.; MacIntyre, R. The alpha glycerophosphate cycle in Drosophila melanogaster V. molecular analysis of alpha glycerophosphate dehydrogenase and alpha glycerophosphate oxidase mutants (2010), J. Hered., 101, 218-224.
[Gao 2011] Gao, Y.Z.; Jiang, Y.; Wu, X.; Bai, C.Y.; Pan, Y.C.; Sun, Y.Z. Molecular characteristics and expression profiles of glycerol-3-phosphate dehydrogenase 1 (GPD1) gene in pig (2011), Mol. Biol. Rep., 38, 1875-1881.
[Kao 2010] Kao, C.C.; Wu, B.T.; Tsuei, Y.W.; Shih, L.J.; Kuo, Y.L.; Kao, Y.H. Green tea catechins: inhibitors of glycerol-3-phosphate dehydrogenase (2010), Planta Med., 76, 694-696.
[Alarcon 2012] Alarcon, D.A.; Nandi, M.; Carpena, X.; Fita, I.; Loewen, P.C. Structure of glycerol-3-phosphate dehydrogenase (GPD1) from Saccharomyces cerevisiae at 2.45 A resolution (2012), Acta Crystallogr. Sect. F, 68, 1279-1283.
[Herrera-Valencia 2012] Herrera-Valencia, V.A.; Macario-Gonzalez, L.A.; Casais-Molina, M.L.; Beltran-Aguilar, A.G.; Peraza-Echeverria, S. In silico cloning and characterization of the glycerol-3-phosphate dehydrogenase (GPDH) gene family in the green microalga Chlamydomonas reinhardtii (2012), Curr. Microbiol., 64, 477-485.
[Fan 2011] Fan, Y.; Wang, X.; Deng, C.; Huang, Y.; Wang, L.; Chen, W.; Liang, C.; Li, X.; Wu, Z.; Yu, X. Molecular cloning, expression, and immunolocalization of the NAD+-dependent glycerol 3-phosphate dehydrogenase (GPD) from Clonorchis sinensis (2011), Parasitol. Res., 109, 621-626.
[de la Roche 2012] de la Roche, M.; Tessier, S.N.; Storey, K.B. Structural and functional properties of glycerol-3-phosphate dehydrogenase from a mammalian hibernator (2012), Protein J., 31, 109-119.
[Chen 2011] Chen, H.; Lao, Y.M.; Jiang, J.G. Effects of salinities on the gene expression of a (NAD+)-dependent glycerol-3-phosphate dehydrogenase in Dunaliella salina (2011), Sci. Total Environ., 409, 1291-1297.
[Mizushima 2016] Mizushima, D.; Iwata, H.; Ishimaki, Y.; Ogihara, J.; Kato, J.; Kasumi, T. Two glycerol 3-phosphate dehydrogenase isogenes from Candida versatilis SN-18 play an important role in glycerol biosynthesis under osmotic stress (2016), J. Biosci. Bioeng., 121, 523-529.
[Lakshmanan 2015] Lakshmanan, M.; Yu, K.; Koduru, L.; Lee, D.Y. In silico model-driven cofactor engineering strategies for improving the overall NADP(H) turnover in microbial cell factories (2015), J. Ind. Microbiol. Biotechnol., 42, 1401-1414.
[Stroppa 2013] Stroppa, M.M.; Lagunas, M.S.; Carriazo, C.S.; Garcia, B.A.; Iraola, G.; Panzera, Y.; Gerez de Burgos, N.M. Differential expression of glycerol-3-phosphate dehydrogenase isoforms in flight muscles of the Chagas disease vector Triatoma infestans (Hemiptera, Reduviidae) (2013), Am. J. Trop. Med. Hyg., 88, 1146-1151.
[Stroppa 2014] Stroppa, M.M.; Carriazo, C.S.; Gerez de Burgos, N.M.; Garcia, B.A. Daily variations in the glycerol-3-phosphate dehydrogenase isoforms expression in Triatoma infestans flight muscles (2014), Am. J. Trop. Med. Hyg., 91, 399-405.
[Reyes 2016a] Reyes, A.C.; Amyes, T.L.; Richard, J.P. Enzyme architecture: a startling role for Asn270 in glycerol 3-phosphate dehydrogenase-catalyzed hydride transfer (2016), Biochemistry, 55, 1429-1432.
[Ruberto 2016] Ruberto, A.A.; Childers, C.L.; Storey, K.B. Purification and properties of glycerol-3-phosphate dehydrogenase from the liver of the hibernating ground squirrel, Urocitellus richardsonii (2016), Comp. Biochem. Physiol. B, 202, 48-55.
[Yang 2017] Yang, H.; Chen, H.; Hao, G.; Mei, T.; Zhang, H.; Chen, W.; Chen, Y. Increased fatty acid accumulation following overexpression of glycerol-3-phosphate dehydrogenase and suppression of beta-oxidation in oleaginous fungus Mortierella alpina (2017), Eur. J. Lipid Sci. Technol., 119, n/a 1600113.
[Reyes 2016b] Reyes, A.C.; Amyes, T.L.; Richard, J.P. Structure-reactivity effects on intrinsic primary kinetic isotope effects for hydride transfer catalyzed by glycerol-3-phosphate dehydrogenase (2016), J. Am. Chem. Soc., 138, 14526-14529.
[Reyes 2016c] Reyes, A.C.; Amyes, T.L.; Richard, J.P. Enzyme architecture: self-assembly of enzyme and substrate pieces of glycerol-3-phosphate dehydrogenase into a robust catalyst of hydride transfer (2016), J. Am. Chem. Soc., 138, 15251-15259.
[Casais-Molina 2016] Casais-Molina, M.; Peraza-Echeverria, S.; Echevarria-Machado, I.; Herrera-Valencia, V. Expression of Chlamydomonas reinhardtii CrGPDH2 and CrGPDH3 cDNAs in yeast reveals that they encode functional glycerol-3-phosphate dehydrogenases involved in glycerol production and osmotic stress tolerance (2016), J. Appl. Phycol., 28, 219-226.
[Singh 2016] Singh, V.; Singh, P.K.; Siddiqui, A.; Singh, S.; Banday, Z.Z.; Nandi, A.K. Over-expression of Arabidopsis thaliana SFD1/GLY1, the gene encoding plastid localized glycerol-3-phosphate dehydrogenase, increases plastidic lipid content in transgenic rice plants (2016), J. Plant Res., 129, 285-293.
[Guadalupe-Medina 2014] Guadalupe-Medina, V.; Metz, B.; Oud, B.; van Der Graaf, C.M.; Mans, R.; Pronk, J.T.; van Maris, A.J. Evolutionary engineering of a glycerol-3-phosphate dehydrogenase-negative, acetate-reducing Saccharomyces cerevisiae strain enables anaerobic growth at high glucose concentrations (2014), Microb. Biotechnol., 7, 44-53.
[Cai 2013] Cai, M.; He, L.H.; Yu, T.Y. Molecular clone and expression of a NAD+-dependent glycerol-3-phosphate dehydrogenase isozyme gene from the halotolerant alga Dunaliella salina (2013), PLoS ONE, 8, e62287.
[Oliveira 2014] Oliveira, B.M.; Barrio, E.; Querol, A.; Perez-Torrado, R. Enhanced enzymatic activity of glycerol-3-phosphate dehydrogenase from the cryophilic Saccharomyces kudriavzevii (2014), PLoS ONE, 9, e87290.
[Orr 2014] Orr, A.L.; Ashok, D.; Sarantos, M.R.; Ng, R.; Shi, T.; Gerencser, A.A.; Hughes, R.E.; Brand, M.D. Novel inhibitors of mitochondrial sn-glycerol 3-phosphate dehydrogenase (2014), PLoS ONE, 9, e89938.
[Zhao 2018] Zhao, Y.; Li, X.; Wang, F.; Zhao, X.; Gao, Y.; Zhao, C.; He, L.; Li, Z.; Xu, J. Glycerol-3-phosphate dehydrogenase (GPDH) gene family in Zea mays L. Identification, subcellular localization, and transcriptional responses to abiotic stresses (2018), PLoS ONE, 13, e0200357 .